MNXR159633: Monogalactosyl-diacylglycerol galactohydrolase (18:1(9Z)/16:1(9Z))

Reaction: D-Galactose (MNXM1364488) + 1,2-Diacyl-sn-glycerol (1-(9Z)-octadecenoyl,2-(9Z)-hexadecenoyl, 18:1(9Z)/16:1(9Z)) (MNXM147343) = Monogalactosyldiacylglycerol (1-(9Z)-octadecenoyl,2-(9Z)-hexadecenoyl, 18:1(9Z)/16:1(9Z)) (MNXM147159) + H2O (WATER)
Not balanced or not checked.

The same reaction in each source database:
- BiGG MGDGGH_OLE_HDE_c (Monogalactosyl-diacylglycerol galactohydrolase (18:1(9Z)/16:1(9Z))): D-Galactose + 1,2-Diacyl-sn-glycerol (1-(9Z)-octadecenoyl,2-(9Z)-hexadecenoyl, 18:1(9Z)/16:1(9Z)) = H2O H2O + Monogalactosyldiacylglycerol (1-(9Z)-octadecenoyl,2-(9Z)-hexadecenoyl, 18:1(9Z)/16:1(9Z))
